CEBPG: pathway-derived functional interactions
Reactome functional interaction network. Organism: Homo sapiens.

- CEBPG is acted on by [expression control] PAX5, PBX3.
- CEBPG is functionally linked, without direction, to [same complex, shared input] ATF4.